Ezr: innate immunity interactions
Curated in InnateDB. Organism: Mus musculus.

- Ezr interacts with Sell (physical association). affinity chromatography technology, lymphocyte, lymph node, PMID 11706008
- SELL interacts with Ezr (physical association). affinity chromatography technology, lymphocyte, lymph node, PMID 11706008